nucleus (part 3 of 3)
Organism: Homo sapiens
Source: Ramilowski location, location

Members (8019):
1. RNF26, RNF34, RNF4, RNF40, RNF41, RNF5, RNF6, RNF7, RNF8, RNGTT, RNMT, RNPC3, RNPEP, RNPS1, RO60, ROBO1, ROCK2, ROGDI, ROPN1, ROPN1B, ROPN1L, RORA, RORB, RORC, RP1, RP2, RP9, RPA1, RPA2, RPA3, RPA4, RPAIN, RPAP1, RPAP2, RPAP3, RPF1, RPF2, RPGR, RPL10, RPL10A, RPL11, RPL12, RPL13, RPL13A, RPL14, RPL15, RPL17, RPL18, RPL18A, RPL21
2. RPL22, RPL23A, RPL27, RPL27A, RPL28, RPL29, RPL3, RPL31, RPL32, RPL34, RPL35A, RPL39L, RPL4, RPL41, RPL5, RPL6, RPL7, RPL7A, RPL7L1, RPL8, RPL9P8, RPLP0, RPLP1, RPLP2, RPN1, RPP14, RPP21, RPP25, RPP25L, RPP30, RPP38, RPP40, RPRD1A, RPRD1B, RPS10, RPS11, RPS12, RPS13, RPS14, RPS16, RPS17, RPS18, RPS19, RPS19BP1, RPS2, RPS23, RPS25, RPS27, RPS27A, RPS3
3. RPS3A, RPS4X, RPS5, RPS6, RPS6KA1, RPS6KA2, RPS6KA3, RPS6KA4, RPS6KA5, RPS6KA6, RPS6KB1, RPS6KB2, RPS6KL1, RPS8, RPS9, RPSA, RRAGA, RRAGC, RRAGD, RRAS2, RRBP1, RREB1, RRM2, RRM2B, RRN3, RRP1, RRP12, RRP15, RRP1B, RRP36, RRP7A, RRP8, RRP9, RRS1, RSBN1, RSBN1L, RSC1A1, RSF1, RSL1D1, RSL24D1, RSPH1, RSPH9, RSRC1, RSRC2, RSRP1, RTCA, RTEL1, RTF1, RTF2, RTKN2
4. RTL1, RTL3, RTL5, RTL6, RTL8A, RTL8B, RTL8C, RTN3, RTN4, RTRAF, RTTN, RUBCN, RUBCNL, RUFY1, RUFY2, RUFY3, RUNDC3A, RUNDC3B, RUNX1, RUNX1T1, RUNX2, RUNX3, RUSC1, RUSC2, RUVBL1, RUVBL2, RWDD1, RWDD3, RWDD4, RXRA, RXRB, RXRG, RYBP, RYK, RYR1, RYR2, S100A1, S100A10, S100A11, S100A13, S100A16, S100A2, S100A4, S100A6, S100A7, S100B, S100P, S100PBP, SAAL1, SAC3D1
5. SACS, SAE1, SAFB, SAFB2, SAGE1, SALL1, SALL2, SALL3, SALL4, SAMD1, SAMD10, SAMD11, SAMD12, SAMD13, SAMD3, SAMD4B, SAMD7, SAMD9L, SAMHD1, SAMSN1, SAMTOR, SANBR, SAP130, SAP18, SAP25, SAP30, SAP30BP, SAP30L, SAPCD1, SAPCD2, SARNP, SART1, SART3, SASH1, SATB1, SATB2, SAV1, SAXO5, SBDS, SBF1, SBF2, SBNO1, SBNO2, SC5D, SCAF1, SCAF11, SCAF4, SCAF8, SCAI, SCAMP3
6. SCAND1, SCAND3, SCAP, SCAPER, SCD, SCEL, SCFD1, SCG3, SCGN, SCIMP, SCMH1, SCML1, SCML2, SCML4, SCNM1, SCOC, SCRIB, SCRT1, SCRT2, SCX, SCYL1, SDAD1, SDCBP, SDE2, SEBOX, SEC13, SEC14L2, SEC23A, SEC23B, SEC23IP, SEC24A, SEC24B, SEC24C, SEC24D, SEC31A, SEC31B, SEC62, SECISBP2, SECISBP2L, SEH1L, SELENBP1, SELENOH, SELENON, SEM1, SEMA4D, SENP1, SENP2, SENP3, SENP5, SENP6
7. SENP7, SENP8, SEPTIN10, SEPTIN2, SEPTIN4, SEPTIN5, SEPTIN6, SEPTIN7, SEPTIN9, SERBP1, SERF1A, SERF2, SERGEF, SERINC1, SERPINA3, SERPINA5, SERPINB10, SERPINB2, SERPINB8, SERPINB9, SERPINH1, SERTAD1, SERTAD2, SERTAD3, SERTAD4, SESN1, SESN2, SESN3, SET, SETBP1, SETD1A, SETD1B, SETD2, SETD3, SETD5, SETD6, SETD7, SETDB1, SETDB2, SETMAR, SETX, SF1, SF3A1, SF3A2, SF3A3, SF3B1, SF3B2, SF3B3, SF3B4, SF3B5
8. SF3B6, SFMBT1, SFMBT2, SFN, SFPQ, SFR1, SFSWAP, SGCB, SGF29, SGK1, SGK2, SGK3, SGMS1, SGO1, SGO2, SGPP1, SGTA, SH2B1, SH2D4A, SH3BGR, SH3BGRL, SH3BGRL2, SH3BGRL3, SH3BP4, SH3D19, SH3GL1, SH3GL2, SH3KBP1, SH3PXD2A, SH3TC2, SHFL, SHISA5, SHLD1, SHLD2, SHMT2, SHOC1, SHOC2, SHOX, SHOX2, SHPRH, SHQ1, SHROOM3, SHTN1, SIAH1, SIAH2, SIK1, SIK3, SIM1, SIM2, SIN3A
9. SIN3B, SINHCAF, SIPA1, SIPA1L1, SIPA1L2, SIPA1L3, SIRT1, SIRT2, SIRT6, SIRT7, SIVA1, SIX1, SIX2, SIX3, SIX4, SIX5, SIX6, SKA1, SKA2, SKA3, SKAP1, SKAP2, SKI, SKIC2, SKIC3, SKIC8, SKIDA1, SKIL, SKOR1, SKOR2, SKP1, SKP2, SLA, SLBP, SLC11A2, SLC16A1, SLC16A6, SLC1A3, SLC24A1, SLC25A4, SLC26A6, SLC29A2, SLC2A4RG, SLC30A6, SLC30A9, SLC35C2, SLC38A2, SLC3A2, SLC47A2, SLC4A1
10. SLC4A1AP, SLC4A2, SLC7A3, SLC7A6OS, SLF1, SLF2, SLFN11, SLFN12, SLFN12L, SLFN13, SLFN14, SLFN5, SLFNL1, SLIRP, SLTM, SLU7, SLX1B, SLX4, SLX4IP, SLX9, SMAD1, SMAD2, SMAD3, SMAD4, SMAD5, SMAD6, SMAD7, SMAD9, SMAP, SMARCA1, SMARCA2, SMARCA4, SMARCA5, SMARCAD1, SMARCAL1, SMARCB1, SMARCC1, SMARCC2, SMARCD1, SMARCD2, SMARCD3, SMARCE1, SMC1A, SMC1B, SMC2, SMC3, SMC4, SMC5, SMC6, SMCHD1
11. SMCO1, SMCO2, SMCR8, SMG1, SMG5, SMG6, SMG7, SMG8, SMG9, SMIM11, SMIM15, SMIM2, SMIM20, SMKR1, SMN1, SMNDC1, SMOX, SMPX, SMTNL1, SMU1, SMUG1, SMURF1, SMURF2, SMYD1, SMYD2, SMYD3, SMYD4, SNAI1, SNAI2, SNAI3, SNAP25, SNAP29, SNAP47, SNAPC1, SNAPC2, SNAPC3, SNAPC4, SNAPC5, SNAPIN, SNCA, SNCB, SNCG, SND1, SNF8, SNIP1, SNRK, SNRNP200, SNRNP25, SNRNP27, SNRNP35
12. SNRNP40, SNRNP48, SNRNP70, SNRPA, SNRPA1, SNRPB, SNRPB2, SNRPC, SNRPD1, SNRPD2, SNRPD3, SNRPE, SNRPF, SNRPG, SNRPN, SNTA1, SNTB2, SNTG1, SNU13, SNUPN, SNURF, SNW1, SNX17, SNX19, SNX20, SNX21, SNX22, SNX25, SNX27, SNX29, SNX31, SNX4, SNX6, SNX8, SOAT1, SOCS1, SOCS3, SOCS5, SOCS7, SOD1, SOHLH1, SOHLH2, SON, SORBS1, SORBS2, SORBS3, SOS1, SOWAHA, SOWAHB, SOWAHC
13. SOWAHD, SOX1, SOX10, SOX11, SOX12, SOX13, SOX14, SOX15, SOX17, SOX18, SOX2, SOX21, SOX3, SOX30, SOX4, SOX5, SOX6, SOX7, SOX8, SOX9, SP1, SP100, SP110, SP140, SP140L, SP2, SP3, SP4, SP5, SP6, SP7, SP8, SP9, SPA17, SPACA7, SPACA9, SPACDR, SPAG5, SPAG6, SPAG7, SPAG9, SPANXA1, SPANXB1, SPANXC, SPANXD, SPANXN1, SPANXN3, SPANXN4, SPANXN5, SPAST
14. SPATA17, SPATA19, SPATA2, SPATA22, SPATA24, SPATA3, SPATA31A3, SPATA31A5, SPATA31A7, SPATA31D1, SPATA31E1, SPATA31F1, SPATA31G1, SPATA31H1, SPATA31J1, SPATA32, SPATA33, SPATA4, SPATA45, SPATA46, SPATA6, SPATA6L, SPATA7, SPATS1, SPATS2L, SPC24, SPC25, SPDEF, SPDL1, SPDYA, SPECC1, SPECC1L, SPEG, SPEM1, SPEM2, SPEN, SPG11, SPHK1, SPI1, SPIB, SPIC, SPIDR, SPIN1, SPIN2A, SPIN2B, SPIN3, SPIN4, SPINDOC, SPINK7, SPIRE1
15. SPIRE2, SPMAP1, SPMAP2, SPMAP2L, SPMIP10, SPMIP2, SPMIP4, SPMIP6, SPMIP7, SPMIP8, SPMIP9, SPN, SPO11, SPOCD1, SPOCK2, SPOP, SPOPL, SPOUT1, SPRED1, SPRTN, SPTA1, SPTAN1, SPTB, SPTBN1, SPTBN4, SPZ1, SQSTM1, SRA1, SRC, SRCAP, SRD5A1, SREBF1, SREBF2, SREK1, SREK1IP1, SRF, SRFBP1, SRGAP1, SRGAP2, SRP14, SRP19, SRP54, SRP68, SRP72, SRP9, SRPK1, SRPK2, SRPK3, SRPRB, SRRM1
16. SRRM2, SRRM3, SRRM4, SRRM5, SRRT, SRSF1, SRSF10, SRSF11, SRSF12, SRSF2, SRSF3, SRSF4, SRSF5, SRSF6, SRSF7, SRSF8, SRSF9, SRY, SS18, SS18L1, SS18L2, SSB, SSBP1, SSBP2, SSBP3, SSBP4, SSH2, SSH3, SSMEM1, SSNA1, SSR1, SSRP1, SSU72, SSX1, SSX2, SSX2IP, SSX3, SSX4, SSX5, SSX7, SSX8P, ST18, ST20-AS1, ST6GALNAC1, ST6GALNAC4, STAG1, STAG2, STAG3, STAM, STAMBP
17. STAMBPL1, STAP1, STAP2, STARD9, STAT1, STAT2, STAT3, STAT4, STAT5A, STAT5B, STAT6, STATH, STAU1, STAU2, STC1, STEEP1, STH, STIL, STIM1, STIM2, STIP1, STK11, STK11IP, STK17A, STK17B, STK24, STK3, STK32A, STK32B, STK33, STK35, STK36, STK38, STK39, STK4, STK40, STKLD1, STMND1, STN1, STOM, STON1, STON2, STOX1, STOX2, STPG1, STPG3, STRADA, STRADB, STRAP, STRN
18. STRN3, STT3B, STUB1, STX11, STX12, STXBP1, STYX, SUB1, SUDS3, SUFU, SUGP1, SUGP2, SUGT1, SULT2B1, SUMO1, SUMO2, SUMO3, SUMO4, SUN1, SUN2, SUPT16H, SUPT20H, SUPT20HL1, SUPT3H, SUPT4H1, SUPT5H, SUPT6H, SUPT7L, SUPV3L1, SURF2, SURF6, SUV39H1, SUV39H2, SUZ12, SVBP, SVIL, SVIP, SWAP70, SWI5, SWSAP1, SWT1, SYAP1, SYCE1, SYCE1L, SYCE2, SYCE3, SYCP1, SYCP2, SYCP2L, SYCP3
19. SYDE2, SYF2, SYK, SYMPK, SYNCRIP, SYNE1, SYNE2, SYNJ1, SYNM, SYNPO, SYNPO2, SYP, SYT14, SYT16, TAB3, TACC1, TACC2, TACC3, TADA1, TADA2A, TADA2B, TADA3, TAF1, TAF10, TAF11, TAF12, TAF13, TAF15, TAF1A, TAF1B, TAF1C, TAF1D, TAF1L, TAF2, TAF3, TAF4, TAF4B, TAF5, TAF5L, TAF6, TAF6L, TAF7, TAF7L, TAF8, TAF9, TAF9B, TAL1, TAL2, TALDO1, TANGO6
20. TAOK1, TAOK2, TARBP1, TARBP2, TARDBP, TASL, TASOR, TASOR2, TASP1, TATDN1, TATDN2, TATDN3, TAX1BP1, TAX1BP3, TBATA, TBC1D1, TBC1D10C, TBC1D19, TBC1D22A, TBC1D26, TBC1D29P, TBC1D31, TBC1D32, TBC1D4, TBCEL, TBKBP1, TBL1X, TBL1XR1, TBL1Y, TBL2, TBL3, TBP, TBPL1, TBPL2, TBR1, TBRG1, TBRG4, TBX1, TBX10, TBX15, TBX18, TBX19, TBX2, TBX20, TBX21, TBX22, TBX3, TBX4, TBX5, TBX6
21. TBXT, TC2N, TCEA1, TCEA2, TCEA3, TCEAL1, TCEAL2, TCEAL3, TCEAL4, TCEAL5, TCEAL6, TCEAL7, TCEAL8, TCEAL9, TCEANC, TCEANC2, TCERG1, TCERG1L, TCF12, TCF15, TCF19, TCF20, TCF21, TCF23, TCF24, TCF25, TCF3, TCF4, TCF7, TCF7L1, TCF7L2, TCFL5, TCHP, TCIM, TCL1A, TCL1B, TCOF1, TCP1, TCP10L, TCP11, TCP11L1, TCP11L2, TCP11X1, TCP11X2, TDG, TDO2, TDP1, TDP2, TDRD10, TDRD12
22. TDRD3, TDRD7, TDRD9, TDRKH, TDRP, TEAD1, TEAD2, TEAD3, TEAD4, TEDC1, TEDC2, TEF, TELO2, TEN1, TENM1, TENM2, TENM4, TENT2, TENT4A, TENT4B, TENT5A, TENT5B, TENT5C, TENT5D, TEP1, TERB1, TERF1, TERF2, TERF2IP, TERT, TESC, TESK1, TESK2, TESMIN, TET1, TET2, TET3, TEX10, TEX11, TEX12, TEX13A, TEX13B, TEX14, TEX15, TEX19, TEX2, TEX22, TEX26, TEX29, TEX35
23. TEX36, TEX44, TEX47, TEX55, TEX9, TF, TFAM, TFAP2A, TFAP2B, TFAP2C, TFAP2D, TFAP2E, TFAP4, TFCP2, TFCP2L1, TFDP1, TFDP2, TFDP3, TFE3, TFEB, TFEC, TFIP11, TFPT, TFRC, TGFA, TGFB1I1, TGFBI, TGFBR2, TGFBR3, TGIF1, TGIF2, TGIF2LX, TGIF2LY, TGM2, TGOLN2, TGS1, THAP1, THAP10, THAP11, THAP12, THAP2, THAP3, THAP4, THAP5, THAP6, THAP7, THAP8, THAP9, THEMIS, THEMIS2
24. THG1L, THOC1, THOC2, THOC3, THOC5, THOC6, THOC7, THRA, THRAP3, THRB, THRSP, THUMPD1, THYN1, TIA1, TIAL1, TIAM1, TICAM1, TICAM2, TICRR, TIFA, TIFAB, TIGD1, TIGD2, TIGD3, TIGD4, TIGD5, TIGD6, TIGD7, TIMELESS, TIMM29, TIMM50, TINF2, TIPARP, TIPIN, TJP1, TJP2, TKTL1, TLE1, TLE2, TLE3, TLE4, TLE5, TLK1, TLK2, TLN1, TLN2, TLR3, TLX1, TLX2, TLX3
25. TMA16, TMA7, TMC6, TMC8, TMEM104, TMEM108, TMEM131, TMEM183A, TMEM183BP, TMEM232, TMEM237, TMEM243, TMEM250, TMEM266, TMEM40, TMEM51, TMEM71, TMEM8B, TMF1, TMOD1, TMPO, TMPRSS11A, TMSB10, TMTC1, TMTC3, TMTC4, TMUB1, TNFAIP1, TNFAIP2, TNFAIP3, TNFRSF10C, TNFRSF10D, TNFSF10, TNIK, TNIP1, TNIP2, TNK2, TNKS, TNKS1BP1, TNKS2, TNNI1, TNNI2, TNNI3, TNNI3K, TNNT1, TNP1, TNP2, TNPO1, TNPO2, TNPO3
26. TNR, TNRC18, TNRC6A, TOB1, TOB2, TOE1, TOGARAM1, TOGARAM2, TONSL, TOP1, TOP2A, TOP2B, TOP3A, TOP3B, TOP6BL, TOPBP1, TOPORS, TOR1A, TOR1AIP1, TOX, TOX2, TOX3, TOX4, TP53, TP53BP1, TP53BP2, TP53I13, TP53INP1, TP53INP2, TP53RK, TP53TG3E, TP53TG5, TP63, TP73, TPD52, TPD52L1, TPD52L2, TPGS1, TPGS2, TPP1, TPP2, TPPP, TPPP3, TPR, TPRKB, TPRX1, TPT1, TPX2, TRA2A, TRA2B
27. TRADD, TRAF3IP2, TRAF4, TRAF5, TRAF6, TRAFD1, TRAIP, TRAK1, TRAPPC10, TRAPPC11, TRAPPC13, TRAPPC14, TRAPPC2, TRDMT1, TRDN, TRERF1, TREX1, TREX2, TRIB3, TRIM10, TRIM11, TRIM16, TRIM21, TRIM22, TRIM24, TRIM25, TRIM26, TRIM27, TRIM28, TRIM32, TRIM33, TRIM35, TRIM36, TRIM37, TRIM4, TRIM40, TRIM41, TRIM43, TRIM44, TRIM45, TRIM47, TRIM49, TRIM49C, TRIM49D2, TRIM55, TRIM56, TRIM58, TRIM6, TRIM63, TRIM64
28. TRIM64B, TRIM64C, TRIM66, TRIM68, TRIM69, TRIM8, TRIO, TRIOBP, TRIP10, TRIP11, TRIP12, TRIP13, TRIP4, TRIP6, TRIR, TRIT1, TRMT10C, TRMT13, TRMT1L, TRMT2A, TRMT5, TRMT6, TRMT61A, TRNAU1AP, TRNP1, TRO, TRPC4, TRPC4AP, TRPM6, TRPM7, TRPS1, TRPT1, TRPV6, TRRAP, TRUB1, TSACC, TSBP1, TSC2, TSC22D1, TSC22D2, TSC22D3, TSC22D4, TSEN15, TSEN2, TSEN34, TSEN54, TSG101, TSGA10, TSGA10IP, TSGA13
29. TSHZ1, TSHZ2, TSHZ3, TSN, TSNARE1, TSNAX, TSNAXIP1, TSPY1, TSPY10, TSPY2, TSPY3, TSPY4, TSPY8, TSPYL1, TSPYL2, TSPYL4, TSPYL5, TSPYL6, TSR1, TSR2, TSR3, TSSC4, TSSK2, TSTD2, TTBK2, TTC16, TTC24, TTC27, TTC3, TTC31, TTC39B, TTC5, TTC7A, TTC8, TTF1, TTF2, TTI2, TTLL12, TTLL5, TTN, TUB, TUBA1A, TUBA1C, TUBB1, TUBB4B, TUBD1, TUBG1, TUBG2, TUFM, TULP1
30. TULP3, TUSC1, TUSC2, TUT1, TUT4, TWIST1, TWIST2, TXK, TXLNA, TXLNG, TXN, TXNDC9, TXNIP, TXNL1, TXNL4A, TXNL4B, TXNRD1, TXNRD2, TXNRD3, TYK2, TYMP, TYMS, TYW3, U2AF1, U2AF1L4, U2AF2, U2SURP, UACA, UBA1, UBA2, UBA3, UBA5, UBA52, UBA6, UBA7, UBAC1, UBALD1, UBAP2L, UBASH3A, UBASH3B, UBB, UBC, UBD, UBE2A, UBE2B, UBE2C, UBE2D1, UBE2D3, UBE2E1, UBE2E2
31. UBE2E3, UBE2G1, UBE2G2, UBE2I, UBE2L3, UBE2N, UBE2Q2, UBE2R2, UBE2T, UBE2V1, UBE2V2, UBE2W, UBE2Z, UBE3A, UBE3B, UBE3C, UBE3D, UBE4A, UBFD1, UBIAD1, UBLCP1, UBN1, UBOX5, UBP1, UBQLN1, UBQLN2, UBQLN4, UBR2, UBR3, UBR4, UBR5, UBR7, UBTF, UBXN10, UBXN11, UBXN2B, UBXN6, UBXN7, UCHL5, UCKL1, UFD1, UFL1, UFM1, UFSP2, UGT2A1, UGT2A2, UGT2B4, UGT2B7, UGT8, UHMK1
32. UHRF1, UHRF2, UIMC1, UMPS, UNC45A, UNC50, UNC79, UNC80, UNCX, UNG, UNKL, UPF1, UPF2, UPF3A, UPF3B, UPRT, UQCRC1, UQCRH, URB1, URB2, URGCP, URI1, USB1, USF1, USF2, USF3, USH1G, USO1, USP1, USP10, USP11, USP12, USP14, USP15, USP16, USP17L10, USP17L11, USP17L12, USP17L13, USP17L15, USP17L17, USP17L18, USP17L19, USP17L2, USP17L20, USP17L21, USP17L22, USP17L23, USP17L24, USP17L5
33. USP17L7, USP17L8, USP18, USP2, USP20, USP21, USP22, USP25, USP26, USP27X, USP28, USP29, USP3, USP30, USP31, USP33, USP34, USP35, USP36, USP37, USP38, USP39, USP4, USP42, USP43, USP44, USP45, USP46, USP48, USP49, USP50, USP53, USP6, USP7, USP8, USP9X, USPL1, UTF1, UTP11, UTP14A, UTP14C, UTP15, UTP18, UTP20, UTP23, UTP25, UTP3, UTP4, UTP6, UTRN
34. UTY, UVSSA, UXT, VAC14, VAMP4, VAV1, VAV2, VAX1, VAX2, VBP1, VCF1, VCF2, VCL, VCP, VCPIP1, VCX, VCX2, VCY1B, VDAC1, VDAC2, VDR, VENTX, VEPH1, VEZF1, VEZT, VGLL1, VGLL2, VGLL3, VGLL4, VHL, VIM, VIPAS39, VIRMA, VMA22, VOPP1, VPS13A, VPS13B, VPS13C, VPS13D, VPS16, VPS18, VPS25, VPS28, VPS35, VPS35L, VPS36, VPS37A, VPS37D, VPS41, VPS4A
35. VPS4B, VPS53, VPS72, VRK1, VRK2, VRK3, VRTN, VSX1, VSX2, VWA8, VXN, WAC, WAPL, WARS2, WAS, WASF3, WASHC2A, WASHC2C, WASHC3, WASHC4, WASHC5, WASL, WBP11, WBP2NL, WBP4, WDCP, WDFY2, WDFY3, WDHD1, WDPCP, WDR11, WDR12, WDR13, WDR17, WDR18, WDR19, WDR20, WDR24, WDR25, WDR27, WDR3, WDR31, WDR33, WDR36, WDR4, WDR41, WDR43, WDR44, WDR45, WDR46
36. WDR48, WDR5, WDR53, WDR54, WDR55, WDR59, WDR5B, WDR62, WDR7, WDR70, WDR73, WDR74, WDR75, WDR76, WDR77, WDR82, WDR83, WDR86, WDR87, WDR88, WDR89, WDR93, WDSUB1, WEE1, WEE2, WHR1, WIPI1, WIPI2, WIZ, WNK1, WNK2, WRAP53, WRAP73, WRN, WRNIP1, WSB1, WSB2, WT1, WTAP, WTIP, WWC1, WWOX, WWP1, WWP2, WWTR1, XAB2, XAF1, XAGE1B, XAGE2, XAGE3
37. XAGE5, XBP1, XIAP, XPA, XPC, XPO1, XPO4, XPO5, XPO6, XPO7, XPOT, XRCC1, XRCC2, XRCC3, XRCC4, XRCC5, XRCC6, XRN2, XRRA1, YAE1, YAF2, YAP1, YBEY, YBX1, YBX2, YBX3, YEATS2, YEATS4, YJU2, YJU2B, YLPM1, YPEL1, YPEL2, YPEL3, YPEL4, YPEL5, YTHDC1, YTHDC2, YTHDF2, YWHAE, YWHAG, YWHAH, YWHAQ, YY1, YY1AP1, YY2, ZAP70, ZBBX, ZBED1, ZBED10P
38. ZBED2, ZBED3, ZBED4, ZBED5, ZBED6, ZBP1, ZBTB1, ZBTB10, ZBTB11, ZBTB12, ZBTB14, ZBTB16, ZBTB17, ZBTB18, ZBTB2, ZBTB20, ZBTB21, ZBTB22, ZBTB24, ZBTB25, ZBTB26, ZBTB3, ZBTB32, ZBTB33, ZBTB34, ZBTB37, ZBTB38, ZBTB39, ZBTB4, ZBTB40, ZBTB41, ZBTB42, ZBTB43, ZBTB44, ZBTB45, ZBTB46, ZBTB47, ZBTB48, ZBTB49, ZBTB5, ZBTB6, ZBTB7A, ZBTB7B, ZBTB7C, ZBTB8A, ZBTB8B, ZBTB9, ZC2HC1A, ZC2HC1B, ZC2HC1C
39. ZC3H10, ZC3H11A, ZC3H12A, ZC3H12D, ZC3H13, ZC3H14, ZC3H15, ZC3H18, ZC3H3, ZC3H6, ZC3H7A, ZC3H7B, ZC3H8, ZC3HAV1, ZC3HC1, ZC4H2, ZCCHC10, ZCCHC12, ZCCHC13, ZCCHC17, ZCCHC18, ZCCHC2, ZCCHC24, ZCCHC3, ZCCHC4, ZCCHC7, ZCCHC8, ZCCHC9, ZCRB1, ZCWPW1, ZCWPW2, ZDBF2, ZDHHC1, ZDHHC17, ZEB1, ZEB2, ZER1, ZFAND2A, ZFAND3, ZFAND5, ZFAT, ZFC3H1, ZFHX2, ZFHX3, ZFHX4, ZFP1, ZFP14, ZFP2, ZFP28, ZFP3
40. ZFP30, ZFP36, ZFP36L1, ZFP36L2, ZFP37, ZFP41, ZFP42, ZFP57, ZFP62, ZFP64, ZFP69, ZFP69B, ZFP82, ZFP90, ZFP91, ZFP92, ZFPL1, ZFPM1, ZFPM2, ZFR, ZFTA, ZFX, ZFY, ZFYVE1, ZFYVE16, ZFYVE19, ZFYVE21, ZFYVE26, ZFYVE9, ZGLP1, ZGPAT, ZGRF1, ZHX1, ZHX2, ZHX3, ZIC1, ZIC2, ZIC3, ZIC4, ZIC5, ZIK1, ZIM2, ZIM3, ZKSCAN1, ZKSCAN2, ZKSCAN3, ZKSCAN4, ZKSCAN5, ZKSCAN7, ZKSCAN8
41. ZMAT1, ZMAT2, ZMAT3, ZMAT4, ZMAT5, ZMIZ1, ZMIZ2, ZMYM1, ZMYM2, ZMYM3, ZMYM4, ZMYM5, ZMYM6, ZMYND10, ZMYND11, ZMYND12, ZMYND15, ZMYND19, ZMYND8, ZNF10, ZNF100, ZNF101, ZNF106, ZNF107, ZNF112, ZNF114, ZNF117, ZNF12, ZNF121, ZNF124, ZNF131, ZNF132, ZNF133, ZNF134, ZNF135, ZNF136, ZNF138, ZNF14, ZNF140, ZNF141, ZNF142, ZNF143, ZNF146, ZNF148, ZNF154, ZNF155, ZNF157, ZNF16, ZNF160, ZNF165
42. ZNF169, ZNF17, ZNF174, ZNF175, ZNF177, ZNF18, ZNF180, ZNF181, ZNF182, ZNF184, ZNF189, ZNF19, ZNF195, ZNF197, ZNF2, ZNF20, ZNF200, ZNF202, ZNF205, ZNF207, ZNF208, ZNF211, ZNF212, ZNF213, ZNF214, ZNF215, ZNF217, ZNF219, ZNF22, ZNF221, ZNF222, ZNF223, ZNF224, ZNF225, ZNF226, ZNF227, ZNF229, ZNF23, ZNF230, ZNF232, ZNF233, ZNF234, ZNF235, ZNF236, ZNF239, ZNF24, ZNF248, ZNF25, ZNF250, ZNF251
43. ZNF253, ZNF254, ZNF256, ZNF257, ZNF26, ZNF260, ZNF263, ZNF264, ZNF266, ZNF267, ZNF268, ZNF273, ZNF274, ZNF275, ZNF276, ZNF277, ZNF28, ZNF280A, ZNF280B, ZNF280C, ZNF280D, ZNF281, ZNF282, ZNF283, ZNF284, ZNF285, ZNF286A, ZNF286B, ZNF287, ZNF292, ZNF296, ZNF3, ZNF30, ZNF300, ZNF302, ZNF304, ZNF311, ZNF317, ZNF318, ZNF319, ZNF32, ZNF320, ZNF322, ZNF324, ZNF324B, ZNF326, ZNF329, ZNF330, ZNF331, ZNF333
44. ZNF334, ZNF335, ZNF337, ZNF33A, ZNF33B, ZNF34, ZNF341, ZNF343, ZNF345, ZNF346, ZNF347, ZNF35, ZNF350, ZNF354A, ZNF354B, ZNF354C, ZNF358, ZNF362, ZNF366, ZNF367, ZNF37A, ZNF382, ZNF383, ZNF384, ZNF385A, ZNF385B, ZNF385C, ZNF385D, ZNF391, ZNF394, ZNF395, ZNF396, ZNF397, ZNF398, ZNF404, ZNF407, ZNF408, ZNF41, ZNF410, ZNF414, ZNF415, ZNF416, ZNF417, ZNF418, ZNF419, ZNF420, ZNF423, ZNF425, ZNF426, ZNF429
45. ZNF43, ZNF430, ZNF431, ZNF432, ZNF433, ZNF436, ZNF438, ZNF439, ZNF44, ZNF440, ZNF441, ZNF442, ZNF443, ZNF444, ZNF445, ZNF446, ZNF449, ZNF45, ZNF451, ZNF454, ZNF460, ZNF461, ZNF462, ZNF467, ZNF468, ZNF469, ZNF470, ZNF471, ZNF473, ZNF474, ZNF479, ZNF48, ZNF480, ZNF483, ZNF484, ZNF485, ZNF486, ZNF488, ZNF490, ZNF491, ZNF492, ZNF493, ZNF496, ZNF497, ZNF500, ZNF501, ZNF502, ZNF503, ZNF506, ZNF507
46. ZNF510, ZNF511, ZNF512, ZNF512B, ZNF513, ZNF514, ZNF516, ZNF517, ZNF518A, ZNF518B, ZNF519, ZNF521, ZNF524, ZNF525, ZNF526, ZNF527, ZNF528, ZNF529, ZNF530, ZNF532, ZNF534, ZNF536, ZNF540, ZNF541, ZNF543, ZNF544, ZNF546, ZNF547, ZNF548, ZNF549, ZNF550, ZNF551, ZNF552, ZNF554, ZNF555, ZNF556, ZNF557, ZNF558, ZNF559, ZNF560, ZNF561, ZNF562, ZNF563, ZNF564, ZNF565, ZNF566, ZNF567, ZNF568, ZNF569, ZNF57
47. ZNF570, ZNF571, ZNF572, ZNF573, ZNF574, ZNF575, ZNF576, ZNF577, ZNF578, ZNF579, ZNF580, ZNF581, ZNF582, ZNF583, ZNF584, ZNF585A, ZNF585B, ZNF586, ZNF587, ZNF587B, ZNF589, ZNF592, ZNF593, ZNF594, ZNF595, ZNF596, ZNF597, ZNF598, ZNF599, ZNF600, ZNF605, ZNF606, ZNF607, ZNF608, ZNF609, ZNF610, ZNF611, ZNF613, ZNF614, ZNF615, ZNF616, ZNF618, ZNF619, ZNF620, ZNF621, ZNF622, ZNF623, ZNF624, ZNF625, ZNF626
48. ZNF627, ZNF628, ZNF629, ZNF630, ZNF638, ZNF639, ZNF641, ZNF644, ZNF646, ZNF648, ZNF649, ZNF652, ZNF653, ZNF654, ZNF655, ZNF658, ZNF660, ZNF662, ZNF664, ZNF665, ZNF667, ZNF668, ZNF669, ZNF670, ZNF671, ZNF672, ZNF674, ZNF675, ZNF676, ZNF677, ZNF678, ZNF679, ZNF680, ZNF681, ZNF682, ZNF683, ZNF684, ZNF687, ZNF688, ZNF689, ZNF69, ZNF691, ZNF692, ZNF695, ZNF696, ZNF697, ZNF699, ZNF7, ZNF70, ZNF700
49. ZNF701, ZNF703, ZNF704, ZNF705A, ZNF705B, ZNF705D, ZNF705G, ZNF707, ZNF708, ZNF709, ZNF71, ZNF710, ZNF711, ZNF713, ZNF714, ZNF716, ZNF717, ZNF718, ZNF721, ZNF726, ZNF728, ZNF729, ZNF730, ZNF732, ZNF736, ZNF737, ZNF74, ZNF740, ZNF746, ZNF747, ZNF749, ZNF750, ZNF75A, ZNF75D, ZNF76, ZNF761, ZNF763, ZNF764, ZNF765, ZNF766, ZNF768, ZNF77, ZNF770, ZNF771, ZNF772, ZNF773, ZNF774, ZNF775, ZNF776, ZNF777
50. ZNF778, ZNF780A, ZNF780B, ZNF781, ZNF782, ZNF783, ZNF784, ZNF785, ZNF786, ZNF787, ZNF788P, ZNF789, ZNF79, ZNF790, ZNF791, ZNF792, ZNF793, ZNF799, ZNF8, ZNF80, ZNF800, ZNF804A, ZNF804B, ZNF805, ZNF808, ZNF81, ZNF813, ZNF814, ZNF816, ZNF821, ZNF823, ZNF827, ZNF829, ZNF83, ZNF830, ZNF831, ZNF835, ZNF836, ZNF837, ZNF839, ZNF84, ZNF841, ZNF843, ZNF844, ZNF845, ZNF846, ZNF85, ZNF850, ZNF852, ZNF853
51. ZNF860, ZNF862, ZNF865, ZNF875, ZNF878, ZNF879, ZNF880, ZNF883, ZNF888, ZNF891, ZNF90, ZNF91, ZNF92, ZNF93, ZNF98, ZNF99, ZNHIT1, ZNHIT2, ZNHIT3, ZNHIT6, ZNRD2, ZNRF2, ZP1, ZP2, ZP3, ZPR1, ZRANB1, ZRANB2, ZRANB3, ZRSR2, ZRSR2P1, ZSCAN1, ZSCAN10, ZSCAN12, ZSCAN16, ZSCAN18, ZSCAN2, ZSCAN20, ZSCAN21, ZSCAN22, ZSCAN23, ZSCAN25, ZSCAN26, ZSCAN29, ZSCAN30, ZSCAN31, ZSCAN32, ZSCAN4, ZSCAN5A, ZSCAN5B
52. ZSCAN5C, ZSCAN9, ZSWIM1, ZSWIM3, ZSWIM4, ZSWIM5, ZSWIM6, ZSWIM7, ZUP1, ZW10, ZWILCH, ZWINT, ZXDA, ZXDB, ZXDC, ZYG11A, ZYG11B, ZYX, ZZZ3